Pathway figure: Coelimination and Survival in Gene Network Evolution: Dismantling the RA-Signaling in a Chordate
Paper: Coelimination and Survival in Gene Network Evolution: Dismantling the RA-Signaling in a Chordate. Josep Martí-Solans, et al. Mol Biol Evol. 2016 Sep;33(9):2401-2416. PMC4989114, F1
Automatic matches of the figure's words to Homo sapiens gene names (unchecked): ADH4, RDH16, RDH10, ALDH8A1, BCO1

Caption: Schematic representation of the RA-MGN in vertebrates that establishes the levels of atRA, whose signaling regulates developmental genes (e.g., Hox1) through nuclear receptors (e.g., RAR and PPAR). The enzymes of the canonical pathway (in bold: Rdh10, Aldh1a, and Cyp26) regulate the synthesis of atRA from atROL (vitamin A) to atRAL precursors. In vertebrates, the RA-MGN is a robust system due to the presence of other redundant enzymes that bypass the canonical pathway (i.e., RdhE2, Rdh16, Adh1/4, Aldh8a1, and Cco).
